Curated chemical-gene interactions, Comparative Toxicogenomics Database
Organism: Mus musculus

The compound results in increased expression of protein:
- Abcc1, Abcc2, Abcc4, Abcc5, Slco1a4 (PMID 19371622)
- Afp (PMID 70250)
- Cyp2e1 (PMID 11515535)
- Srxn1 (PMID 27358234)

The compound results in increased expression of mRNA:
- Abcc1, Abcc3, Abcc4, Abcc5 (PMID 19371622)

The compound results in decreased expression of mRNA:
- Abcc6, Slc10a1, Slco1a1, Slco1b2 (PMID 19371622)

The compound results in decreased expression of protein:
- Slc10a1, Slco1a1, Slco1b2 (PMID 19371622)

The compound results in increased activity of protein:
- Gpt (PMID 3795300)

Interactions in context:
- ADH1 protein results in increased oxidation of the compound (PMID 11981770)
- [ADH1 protein results in increased oxidation of the compound] which results in increased abundance of Acetone (PMID 11981770)
- diisopropyl 1,3-dithiol-2-ylidenemalonate inhibits the reaction [the compound results in increased activity of GPT protein] (PMID 3795300)

Compound: allyl alcohol (MeSH C006463)
